A KEGG reference pathway (all organisms)

[Reaction sequence 1]
1. Phthalate => cis-4,5-Dihydroxycyclohexa-1(6),2-diene-1,2-dicarboxylate. Reaction R03630: Phthalate + Oxygen + NADH + H+ <=> cis-4,5-Dihydroxycyclohexa-1(6),2-diene-1,2-dicarboxylate + NAD+ [EC 1.14.12.7]. Catalysed by phthalate 4,5-dioxygenase (pht3, K18068); phthalate 4,5-dioxygenase reductase component (pht2, K18069).
2. cis-4,5-Dihydroxycyclohexa-1(6),2-diene-1,2-dicarboxylate => 4,5-Dihydroxyphthalate. Reaction R05275: cis-4,5-Dihydroxycyclohexa-1(6),2-diene-1,2-dicarboxylate + NAD+ <=> 4,5-Dihydroxyphthalate + NADH + H+ [EC 1.3.1.64]. Catalysed by phthalate 4,5-cis-dihydrodiol dehydrogenase (pht4, K18067).
3. 4,5-Dihydroxyphthalate => 3,4-Dihydroxybenzoate. Reaction R01635: 4,5-Dihydroxyphthalate <=> 3,4-Dihydroxybenzoate + CO2 [EC 4.1.1.55]. Catalysed by 4,5-dihydroxyphthalate decarboxylase (pht5, K04102).

[Reaction sequence 2]
1. Phthalate => Phthalate 3,4-cis-dihydrodiol. Reaction R09227: Phthalate + Oxygen + NADH + H+ <=> Phthalate 3,4-cis-dihydrodiol + NAD+ [EC 1.14.12.-]. Catalysed by phthalate 3,4-dioxygenase subunit alpha (phtAa, K18251); phthalate 3,4-dioxygenase subunit beta (phtAb, K18252); phthalate 3,4-dioxygenase ferredoxin component (phtAc, K18253); phthalate 3,4-dioxygenase ferredoxin reductase component (phtAd, K18254).
2. Phthalate 3,4-cis-dihydrodiol => 3,4-Dihydroxyphthalate. Reaction R09228: Phthalate 3,4-cis-dihydrodiol + NAD+ <=> 3,4-Dihydroxyphthalate + NADH + H+ [EC 1.3.1.-]. Catalysed by phthalate 3,4-cis-dihydrodiol dehydrogenase (phtB, K18255).
3. 3,4-Dihydroxyphthalate => 3,4-Dihydroxybenzoate. Reaction R01634: 3,4-Dihydroxyphthalate <=> 3,4-Dihydroxybenzoate + CO2 [EC 4.1.1.69]. Catalysed by 3,4-dihydroxyphthalate decarboxylase (phtC, K18256).

[Reaction sequence 3]
1. Terephthalate => (3S,4R)-3,4-Dihydroxycyclohexa-1,5-diene-1,4-dicarboxylate. Reaction R05148: Terephthalate + Oxygen + NADH + H+ <=> (3S,4R)-3,4-Dihydroxycyclohexa-1,5-diene-1,4-dicarboxylate + NAD+ [EC 1.14.12.15]. Catalysed by terephthalate 1,2-dioxygenase oxygenase component alpha subunit (tphA2, K18074); terephthalate 1,2-dioxygenase oxygenase component beta subunit (tphA3, K18075); terephthalate 1,2-dioxygenase reductase component (tphA1, K18077).
2. (3S,4R)-3,4-Dihydroxycyclohexa-1,5-diene-1,4-dicarboxylate => 3,4-Dihydroxybenzoate. Reaction R01633: (3S,4R)-3,4-Dihydroxycyclohexa-1,5-diene-1,4-dicarboxylate + NAD+ <=> 3,4-Dihydroxybenzoate + CO2 + NADH + H+ [EC 1.3.1.53]. Catalysed by 1,2-dihydroxy-3,5-cyclohexadiene-1,4-dicarboxylate dehydrogenase (tphB, K18076).

[Further reactions]
3,4-Dihydroxybenzoate => 3-Carboxy-cis,cis-muconate. Reaction R01631: 3,4-Dihydroxybenzoate + Oxygen <=> 3-Carboxy-cis,cis-muconate [EC 1.13.11.3]. Catalysed by protocatechuate 3,4-dioxygenase, alpha subunit (pcaG, K00448); protocatechuate 3,4-dioxygenase, beta subunit (pcaH, K00449).
3,4-Dihydroxybenzoate => 4-Carboxy-2-hydroxymuconate semialdehyde. Reaction R01632: 3,4-Dihydroxybenzoate + Oxygen <=> 4-Carboxy-2-hydroxymuconate semialdehyde [EC 1.13.11.8]. Catalysed by protocatechuate 4,5-dioxygenase, alpha chain (ligA, K04100); protocatechuate 4,5-dioxygenase, beta chain (ligB, K04101).
4-Hydroxyphthalate => 3-Hydroxybenzoate. Reaction R05375: 4-Hydroxyphthalate <=> 3-Hydroxybenzoate + CO2 [EC 4.1.1.55]. Catalysed by 4,5-dihydroxyphthalate decarboxylase (pht5, K04102).
3-Hydroxybenzoate => 3,4-Dihydroxybenzoate. Reaction R01628: 3-Hydroxybenzoate + Oxygen + NADPH + H+ <=> 3,4-Dihydroxybenzoate + NADP+ + H2O [EC 1.14.13.23]. Catalysed by 3-hydroxybenzoate 4-monooxygenase (mobA, K19065).
Fluorene => Fluoren-9-ol. Reaction R05422: Fluorene + Oxygen + NADH + H+ <=> Fluoren-9-ol + NAD+ + H2O [EC 1.14.12.12, 1.14.12.-]. Catalysed by naphthalene 1,2-dioxygenase ferredoxin component (nahAb, nagAb, K14578); naphthalene 1,2-dioxygenase subunit alpha (nahAc, ndoB, K14579); naphthalene 1,2-dioxygenase subunit beta (nahAd, ndoC, K14580); naphthalene 1,2-dioxygenase ferredoxin reductase component (nahAa, nagAa, K14581); dibenzofuran dioxygenase subunit alpha (dbfA1, K14599); dibenzofuran dioxygenase subunit beta (dbfA2, K14600).
Fluoren-9-ol => Fluoren-9-one. Reaction R05349: Fluoren-9-ol + NAD+ <=> Fluoren-9-one + NADH + H+ [EC 1.1.1.256]. Catalysed by 1,1a-dihydroxy-1-hydro-9-fluorenone dehydrogenase (flnB, K14601).
Fluoren-9-one => 3,4-Dihydroxy-3,4-dihydro-9-fluorenone. Reaction R05435: Fluoren-9-one + Oxygen + 2 NADH <=> 3,4-Dihydroxy-3,4-dihydro-9-fluorenone + 2 NAD+ [EC 1.14.12.-].
3,4-Dihydroxy-3,4-dihydro-9-fluorenone => 4-Hydroxy-9-fluorenone. Reaction R05543: 3,4-Dihydroxy-3,4-dihydro-9-fluorenone <=> 4-Hydroxy-9-fluorenone + H2O.
Fluoren-9-one => 3,4-Dihydroxy-3,4-dihydro-9-fluorenone. Reaction R05436: Fluoren-9-one + Oxygen + 2 NADPH <=> 3,4-Dihydroxy-3,4-dihydro-9-fluorenone + 2 NADP+ [EC 1.14.12.-].
Fluoren-9-one => 1-Hydro-1,1a-dihydroxy-9-fluorenone. Reaction R07799: Fluoren-9-one + Oxygen + H+ + NADH <=> 1-Hydro-1,1a-dihydroxy-9-fluorenone + NAD+ [EC 1.14.12.-]. Catalysed by dibenzofuran dioxygenase subunit alpha (dbfA1, K14599); dibenzofuran dioxygenase subunit beta (dbfA2, K14600).
1-Hydro-1,1a-dihydroxy-9-fluorenone => 2,3-Dihydroxy-2'-carboxybiphenyl. Reaction R07800: 1-Hydro-1,1a-dihydroxy-9-fluorenone + H2O <=> 2,3-Dihydroxy-2'-carboxybiphenyl + 2 H+ [EC 1.3.-.-]. Catalysed by 1,1a-dihydroxy-1-hydro-9-fluorenone dehydrogenase (flnB, K14601).
2,3-Dihydroxy-2'-carboxybiphenyl => 2-Hydroxy-6-oxo-6-(2-carboxyphenyl)-hexa-2,4-dienoate. Reaction R07801: 2,3-Dihydroxy-2'-carboxybiphenyl + Oxygen <=> 2-Hydroxy-6-oxo-6-(2-carboxyphenyl)-hexa-2,4-dienoate [EC 1.13.-.-]. Catalysed by 2'-carboxy-2,3-dihydroxybiphenyl 1,2-dioxygenase large subunit (flnD1, K14602); 2'-carboxy-2,3-dihydroxybiphenyl 1,2-dioxygenase small subunit and ferredoxin fusion protein (flnD2, K14603).
2-Hydroxy-6-oxo-6-(2-carboxyphenyl)-hexa-2,4-dienoate => Phthalate. Reaction R07802: 2-Hydroxy-6-oxo-6-(2-carboxyphenyl)-hexa-2,4-dienoate + H2O <=> Phthalate + 2-Hydroxy-2,4-pentadienoate [EC 3.7.1.-]. Catalysed by 2-hydroxy-6-oxo-6-(2'-carboxyphenyl)-hexa-2,4-dienoate hydrolase (flnE, K14604).
Fluoren-9-ol => Fluoren-9-one. Reaction R05350: Fluoren-9-ol + NADP+ <=> Fluoren-9-one + NADPH + H+ [EC 1.1.1.256]. Enzyme: fluoren-9-ol dehydrogenase.
Fluorene => (+)-(3S,4R)-cis-3,4-Dihydroxy-3,4-dihydrofluorene. Reaction R05423: Fluorene + Oxygen + NADH + H+ <=> (+)-(3S,4R)-cis-3,4-Dihydroxy-3,4-dihydrofluorene + NAD+ [EC 1.14.12.12]. Catalysed by naphthalene 1,2-dioxygenase ferredoxin component (nahAb, nagAb, K14578); naphthalene 1,2-dioxygenase subunit alpha (nahAc, ndoB, K14579); naphthalene 1,2-dioxygenase subunit beta (nahAd, ndoC, K14580); naphthalene 1,2-dioxygenase ferredoxin reductase component (nahAa, nagAa, K14581).
(+)-(3S,4R)-cis-3,4-Dihydroxy-3,4-dihydrofluorene => 3,4-Dihydroxyfluorene. Reaction R07804: (+)-(3S,4R)-cis-3,4-Dihydroxy-3,4-dihydrofluorene <=> 3,4-Dihydroxyfluorene + 2 H+ [EC 1.3.1.-].
3,4-Dihydroxyfluorene => 2-Hydroxy-4-(1-oxo-1,3-dihydro-2H-inden-2-ylidene)-but-2-enoic acid. Reaction R05410: 3,4-Dihydroxyfluorene + Oxygen <=> 2-Hydroxy-4-(1-oxo-1,3-dihydro-2H-inden-2-ylidene)-but-2-enoic acid [EC 1.13.11.-].
2-Hydroxy-4-(1-oxo-1,3-dihydro-2H-inden-2-ylidene)-but-2-enoic acid => 2-Formyl-1-indanone. Reaction R05538: 2-Hydroxy-4-(1-oxo-1,3-dihydro-2H-inden-2-ylidene)-but-2-enoic acid + H2O <=> 2-Formyl-1-indanone + Pyruvate.
2-Formyl-1-indanone => Indanone. Reaction R05540: 2 Indanone + 2 CO2 <=> 2 2-Formyl-1-indanone + Oxygen.
Indanone => Dihydrocoumarin. Reaction R05430: 2 Indanone + Oxygen + 2 NADH + 2 H+ <=> 2 Dihydrocoumarin + 2 NAD+ [EC 1.14.12.-].
Dihydrocoumarin => 3-(2-Hydroxyphenyl)propanoate. Reaction R03692: Dihydrocoumarin + H2O <=> 3-(2-Hydroxyphenyl)propanoate [EC 3.1.1.35]. Enzyme: dihydrocoumarin hydrolase.
3-(2-Hydroxyphenyl)propanoate => Salicylate. Reaction R05537: 3-(2-Hydroxyphenyl)propanoate + ATP + CoA + FAD + NAD+ <=> Salicylate + AMP + Diphosphate + FADH2 + Acetyl-CoA + NADH + H+.
Salicylate => Catechol. Reaction R00818: Salicylate + Oxygen + NADH + H+ <=> Catechol + CO2 + NAD+ + H2O [EC 1.14.13.1]. Catalysed by salicylate hydroxylase (K00480).
Indanone => 3-Hydroxy-1-indanone. Reaction R05431: 2 Indanone + Oxygen + 2 NADH + 2 H+ <=> 2 3-Hydroxy-1-indanone + 2 NAD+ [EC 1.14.12.-].
Indanone => Dihydrocoumarin. Reaction R05432: 2 Indanone + Oxygen + 2 NADPH + 2 H+ <=> 2 Dihydrocoumarin + 2 NADP+ [EC 1.14.12.-].
Indanone => 3-Hydroxy-1-indanone. Reaction R05433: 2 Indanone + Oxygen + 2 NADPH + 2 H+ <=> 2 3-Hydroxy-1-indanone + 2 NADP+ [EC 1.14.12.-].
Fluorene => 3,4-Dihydroxyfluorene. Reaction R05541: Fluorene + Oxygen + 2 H+ <=> 3,4-Dihydroxyfluorene.
Fluorene => 1,2-Dihydroxyfluorene. Reaction R05542: Fluorene + Oxygen + 2 H+ <=> 1,2-Dihydroxyfluorene.
1,2-Dihydroxyfluorene => 2-Hydroxy-4-(2-oxo-1,3-dihydro-2H-inden-1-ylidene)but-2-enoic acid. Reaction R05412: 1,2-Dihydroxyfluorene + Oxygen <=> 2-Hydroxy-4-(2-oxo-1,3-dihydro-2H-inden-1-ylidene)but-2-enoic acid [EC 1.13.11.-].
2-Hydroxy-4-(2-oxo-1,3-dihydro-2H-inden-1-ylidene)but-2-enoic acid => 1-Formyl-2-indanone. Reaction R05544: 2-Hydroxy-4-(2-oxo-1,3-dihydro-2H-inden-1-ylidene)but-2-enoic acid + H2O <=> 1-Formyl-2-indanone + Pyruvate.
1-Formyl-2-indanone => 2-Indanone. Reaction R05545: 1-Formyl-2-indanone + H2O <=> 2-Indanone + CO2 + 2 H+ + 2 e-.
2-Indanone => 3-Isochromanone. Reaction R05437: 2 2-Indanone + Oxygen + 2 NADH + 2 H+ <=> 2 3-Isochromanone + 2 NAD+ [EC 1.14.12.-].
Reaction R07803: 3-Isochromanone <=> Catechol.
2-Indanone => 3-Isochromanone. Reaction R05438: 2 2-Indanone + Oxygen + 2 NADPH + 2 H+ <=> 2 3-Isochromanone + 2 NADP+ [EC 1.14.12.-].
Phenanthrene => Phenanthrene-9,10-oxide. Reaction R05653: Phenanthrene + Oxygen + NADH + H+ <=> Phenanthrene-9,10-oxide + H2O + NAD+ [EC 1.14.13.-].
Phenanthrene-9,10-oxide => trans-9(S),10(S)-Dihydrodiolphenanthrene. Reaction R05658: Phenanthrene-9,10-oxide + H2O <=> trans-9(S),10(S)-Dihydrodiolphenanthrene [EC 3.3.2.-].
trans-9(S),10(S)-Dihydrodiolphenanthrene => 9-Hydroxyphenanthrene. Reaction R07708: trans-9(S),10(S)-Dihydrodiolphenanthrene <=> 9-Hydroxyphenanthrene + H2O.
Reaction R07707: Phenanthrene-9,10-oxide <=> 9-Hydroxyphenanthrene.
Phenanthrene => Phenanthrene-1,2-oxide. Reaction R05654: Phenanthrene + Oxygen + NADH + H+ <=> Phenanthrene-1,2-oxide + H2O + NAD+ [EC 1.14.13.-].
Reaction R05656: Phenanthrene-1,2-oxide <=> 1-Phenanthrol.
1-Phenanthrol => 1-Methoxyphenanthrene. Reaction R05657: 1-Phenanthrol + CH3-R <=> 1-Methoxyphenanthrene + R [EC 2.1.1.-].
Phenanthrene => 1-Phenanthrol. Reaction R05655: Phenanthrene + Oxygen + NADH + H+ <=> 1-Phenanthrol + H2O + NAD+ [EC 1.14.13.-].
Phenanthrene => (+)-cis-3,4-Dihydrophenanthrene-3,4-diol. Reaction R05843: Phenanthrene + NADH + H+ + Oxygen <=> (+)-cis-3,4-Dihydrophenanthrene-3,4-diol + NAD+ [EC 1.13.11.-]. Catalysed by PAH dioxygenase large subunit (nidA, K11943); PAH dioxygenase small subunit (nidB, K11944).
(+)-cis-3,4-Dihydrophenanthrene-3,4-diol => Phenanthrene-3,4-diol. Reaction R04151: (+)-cis-3,4-Dihydrophenanthrene-3,4-diol + NAD+ <=> Phenanthrene-3,4-diol + NADH + H+ [EC 1.3.1.49]. Catalysed by cis-3,4-dihydrophenanthrene-3,4-diol dehydrogenase (phdE, K18257).
Phenanthrene-3,4-diol => 2-Hydroxy-2H-benzo[h]chromene-2-carboxylate. Reaction R05650: Phenanthrene-3,4-diol + Oxygen <=> 2-Hydroxy-2H-benzo[h]chromene-2-carboxylate [EC 1.13.11.-]. Catalysed by extradiol dioxygenase (phdF, K11945).
Reaction R05642: 2-Hydroxy-2H-benzo[h]chromene-2-carboxylate <=> cis-4-(1'-Hydroxynaphth-2'-yl)-2-oxobut-3-enoate [EC 5.1.2.-].
cis-4-(1'-Hydroxynaphth-2'-yl)-2-oxobut-3-enoate => 1-Hydroxy-2-naphthaldehyde. Reaction R05648: cis-4-(1'-Hydroxynaphth-2'-yl)-2-oxobut-3-enoate + H2O <=> 1-Hydroxy-2-naphthaldehyde + Pyruvate [EC 4.1.2.-]. Catalysed by hydratase-aldolase (phdG, K11946).
1-Hydroxy-2-naphthaldehyde => 1-Hydroxy-2-naphthoate. Reaction R05649: 1-Hydroxy-2-naphthaldehyde + NAD+ + H2O <=> 1-Hydroxy-2-naphthoate + NADH + H+ [EC 1.2.1.-]. Catalysed by aldehyde dehydrogenase (nidD, K11947).
1-Hydroxy-2-naphthoate <=> Naphthalene-1,2-diol. Reaction R05632: 1-Hydroxy-2-naphthoate + NADH + H+ + Oxygen <=> Naphthalene-1,2-diol + CO2 + NAD+ + H2O [EC 1.14.13.1, 1.14.13.135]. Catalysed by salicylate hydroxylase (K00480).
1-Hydroxy-2-naphthoate => (3Z)-4-(2-Carboxyphenyl)-2-oxobut-3-enoate. Reaction R07657: 1-Hydroxy-2-naphthoate + Oxygen <=> (3Z)-4-(2-Carboxyphenyl)-2-oxobut-3-enoate [EC 1.13.11.38]. Catalysed by 1-hydroxy-2-naphthoate dioxygenase (phdI, K11948).
(3Z)-4-(2-Carboxyphenyl)-2-oxobut-3-enoate => 2-Carboxybenzaldehyde. Reaction R07713: (3Z)-4-(2-Carboxyphenyl)-2-oxobut-3-enoate + H2O <=> 2-Carboxybenzaldehyde + Pyruvate [EC 4.1.2.34]. Catalysed by 4-(2-carboxyphenyl)-2-oxobut-3-enoate aldolase (phdJ, K11949).
2-Carboxybenzaldehyde => Phthalate. Reaction R05643: 2-Carboxybenzaldehyde + NAD+ + H2O <=> Phthalate + NADH + H+ [EC 1.2.1.78]. Catalysed by 2-formylbenzoate dehydrogenase (phdK, K18275).
Anthracene => Anthracene-9,10-dihydrodiol. Reaction R07687: Anthracene + Oxygen + 2 H+ + 2 e- <=> Anthracene-9,10-dihydrodiol [EC 1.14.-.-].
Anthracene-9,10-dihydrodiol => 9,10-Dihydroxyanthracene. Reaction R07688: Anthracene-9,10-dihydrodiol <=> 9,10-Dihydroxyanthracene + 2 H+ [EC 1.1.-.-].
9,10-Dihydroxyanthracene => Anthraquinone. Reaction R07689: 9,10-Dihydroxyanthracene <=> Anthraquinone + 2 H+.
Anthracene => Anthracene-cis-1,2-dihydrodiol. Reaction R07704: Anthracene + Oxygen + NADH + H+ <=> Anthracene-cis-1,2-dihydrodiol + NAD+ [EC 1.14.12.12]. Catalysed by naphthalene 1,2-dioxygenase ferredoxin component (nahAb, nagAb, K14578); naphthalene 1,2-dioxygenase subunit alpha (nahAc, ndoB, K14579); naphthalene 1,2-dioxygenase subunit beta (nahAd, ndoC, K14580); naphthalene 1,2-dioxygenase ferredoxin reductase component (nahAa, nagAa, K14581).
Anthracene-cis-1,2-dihydrodiol => 1,2-Anthracenediol. Reaction R07705: Anthracene-cis-1,2-dihydrodiol + NAD+ <=> 1,2-Anthracenediol + NADH + H+ [EC 1.3.1.29]. Catalysed by cis-1,2-dihydro-1,2-dihydroxynaphthalene/dibenzothiophene dihydrodiol dehydrogenase (nahB, doxE, K14582).
Reaction R07694: 1,2-Anthracenediol <=> 1-Methoxy-2-hydroxyanthracene.
1,2-Anthracenediol => 4-(3-Hydroxy-2-naphthyl)-2-oxobut-3-enoic acid. Reaction R07701: 1,2-Anthracenediol + Oxygen <=> 4-(3-Hydroxy-2-naphthyl)-2-oxobut-3-enoic acid [EC 1.13.11.-].
4-(3-Hydroxy-2-naphthyl)-2-oxobut-3-enoic acid => 3-Hydroxy-2-naphthoate. Reaction R07692: 4-(3-Hydroxy-2-naphthyl)-2-oxobut-3-enoic acid + 2 H2O <=> 3-Hydroxy-2-naphthoate + Pyruvate.
3-Hydroxy-2-naphthoate => 3-[6-(Carboxymethylene)cyclohexa-2,4-dien-1-ylidene]-2-oxopropanate. Reaction R07691: 3-Hydroxy-2-naphthoate + Oxygen <=> 3-[6-(Carboxymethylene)cyclohexa-2,4-dien-1-ylidene]-2-oxopropanate [EC 1.13.11.-].
Reaction R07690: 3-[6-(Carboxymethylene)cyclohexa-2,4-dien-1-ylidene]-2-oxopropanate <=> 1,2-Dihydrophthalic acid.
1,2-Dihydrophthalic acid => Phthalate. Reaction R07703: 1,2-Dihydrophthalic acid + NAD+ <=> Phthalate + NADH + H+ [EC 1.3.1.19]. Catalysed by cis-1,2-dihydrobenzene-1,2-diol/chlorobenzene dihydrodiol dehydrogenase (todD, tcbB, K16269).
Reaction R07696: 3-Hydroxy-2-naphthoate <=> 2,3-Dihydroxynaphthalene.
Reaction R07695: 2,3-Dihydroxynaphthalene <=> Salicylate.
Reaction R07693: 4-(3-Hydroxy-2-naphthyl)-2-oxobut-3-enoic acid <=> 6,7-Benzocoumarin.
1,2-Anthracenediol => 3-(2-Carboxyvinyl)naphthalene-2-carboxylic acid. Reaction R07702: 1,2-Anthracenediol + Oxygen <=> 3-(2-Carboxyvinyl)naphthalene-2-carboxylic acid [EC 1.13.11.-].
Benzo[a]pyrene => Benzo[a]pyrene-cis-9,10-dihydrodiol. Reaction R09159: Benzo[a]pyrene + Oxygen + NADH + H+ <=> Benzo[a]pyrene-cis-9,10-dihydrodiol + NAD+ [EC 1.14.12.12]. Catalysed by naphthalene 1,2-dioxygenase ferredoxin component (nahAb, nagAb, K14578); naphthalene 1,2-dioxygenase subunit alpha (nahAc, ndoB, K14579); naphthalene 1,2-dioxygenase subunit beta (nahAd, ndoC, K14580); naphthalene 1,2-dioxygenase ferredoxin reductase component (nahAa, nagAa, K14581).
Benzo[a]pyrene-cis-9,10-dihydrodiol => 9,10-Dihydroxybenzo[a]pyrene. Reaction R09183: Benzo[a]pyrene-cis-9,10-dihydrodiol + NAD+ <=> 9,10-Dihydroxybenzo[a]pyrene + NADH + H+ [EC 1.3.1.29]. Catalysed by cis-1,2-dihydro-1,2-dihydroxynaphthalene/dibenzothiophene dihydrodiol dehydrogenase (nahB, doxE, K14582).
9,10-Dihydroxybenzo[a]pyrene => cis-4-(8-Hydroxypyren-7-yl)-2-oxobut-3-enoate. Reaction R09184: 9,10-Dihydroxybenzo[a]pyrene + Oxygen <=> cis-4-(8-Hydroxypyren-7-yl)-2-oxobut-3-enoate [EC 1.13.11.-].
cis-4-(8-Hydroxypyren-7-yl)-2-oxobut-3-enoate => 10-Oxabenzo[def]chrysen-9-one. Reaction R09185: cis-4-(8-Hydroxypyren-7-yl)-2-oxobut-3-enoate <=> 10-Oxabenzo[def]chrysen-9-one + Formate [EC 4.1.3.-].
Reaction R09203: cis-4-(8-Hydroxypyren-7-yl)-2-oxobut-3-enoate <=> 7,8-Dihydropyrene-7-carboxylate.
Benzo[a]pyrene => Benzo[a]pyrene-cis-7,8-dihydrodiol. Reaction R09160: Benzo[a]pyrene + Oxygen + NADH + H+ <=> Benzo[a]pyrene-cis-7,8-dihydrodiol + NAD+ [EC 1.14.12.-].
Benzo[a]pyrene-cis-7,8-dihydrodiol => cis-4-(7-Hydroxtpyren-8-yl)-2-oxobut-3-enoate. Reaction R09182: Benzo[a]pyrene-cis-7,8-dihydrodiol + Oxygen <=> cis-4-(7-Hydroxtpyren-8-yl)-2-oxobut-3-enoate.
Reaction R09202: cis-4-(7-Hydroxtpyren-8-yl)-2-oxobut-3-enoate <=> 7,8-Dihydropyrene-8-carboxylate.
Pyrene => cis-4,5-Dihydroxy-4,5-dihydropyrene. Reaction R09161: Pyrene + Oxygen <=> cis-4,5-Dihydroxy-4,5-dihydropyrene [EC 1.14.-.-].
cis-4,5-Dihydroxy-4,5-dihydropyrene => 4,5-Dihydroxypyrene. Reaction R09162: cis-4,5-Dihydroxy-4,5-dihydropyrene + NAD+ <=> 4,5-Dihydroxypyrene + NADH + H+ [EC 1.3.1.29]. Catalysed by cis-1,2-dihydro-1,2-dihydroxynaphthalene/dibenzothiophene dihydrodiol dehydrogenase (nahB, doxE, K14582).
4,5-Dihydroxypyrene => Phenanthrene-4,5-dicarboxylate. Reaction R09163: 4,5-Dihydroxypyrene + Oxygen <=> Phenanthrene-4,5-dicarboxylate [EC 1.13.11.-].
Phenanthrene-4,5-dicarboxylate => Phenanthrene-4-carboxylate. Reaction R09164: Phenanthrene-4,5-dicarboxylate <=> Phenanthrene-4-carboxylate + CO2 [EC 4.1.1.-].
Phenanthrene-4-carboxylate => cis-3,4-Phenanthrenedihydrodiol-4-carboxylate. Reaction R09165: Phenanthrene-4-carboxylate + Oxygen + NADH + H+ <=> cis-3,4-Phenanthrenedihydrodiol-4-carboxylate + NAD+ [EC 1.14.12.-].
cis-3,4-Phenanthrenedihydrodiol-4-carboxylate => Phenanthrene-3,4-diol. Reaction R09166: cis-3,4-Phenanthrenedihydrodiol-4-carboxylate <=> Phenanthrene-3,4-diol + CO2 [EC 1.3.-.-].
Reaction R09239: 4,5-Dihydroxypyrene <=> Pyrene-4,5-dione.
Reaction R09218: Pyrene-4,5-dione <=> Phenanthrene-4,5-dicarboxylate [EC 1.6.-.-].
Pyrene-4,5-dione => 4,5-Dihydroxypyrene. Reaction R09219: Pyrene-4,5-dione + NADH + H+ <=> 4,5-Dihydroxypyrene + NAD+ [EC 1.6.5.-].
Pyrene => Pyrene-4,5-oxide. Reaction R09167: Pyrene + Oxygen <=> Pyrene-4,5-oxide + H2O [EC 1.14.-.-].
Pyrene-4,5-oxide => trans-4,5-Dihydroxy-4,5-dihydropyrene. Reaction R09168: Pyrene-4,5-oxide + H2O <=> trans-4,5-Dihydroxy-4,5-dihydropyrene [EC 3.3.2.-].
Pyrene => Pyrene-1,2-oxide. Reaction R09169: Pyrene + Oxygen <=> Pyrene-1,2-oxide + H2O [EC 1.14.-.-].
Reaction R09170: Pyrene-1,2-oxide <=> 1-Hydroxypyrene. Non-enzymatic.
1-Hydroxypyrene => 1-Hydroxypyrene-6,7-oxide. Reaction R09171: 1-Hydroxypyrene + Oxygen <=> 1-Hydroxypyrene-6,7-oxide + H2O [EC 1.14.-.-].
Reaction R09172: 1-Hydroxypyrene-6,7-oxide <=> 1,6-Dihydroxypyrene. Non-enzymatic.
Reaction R09173: 1,6-Dihydroxypyrene <=> Pyrene-1,6-dione. Non-enzymatic.
1-Hydroxypyrene => 1-Hydroxypyrene-7,8-oxide. Reaction R09174: 1-Hydroxypyrene + Oxygen <=> 1-Hydroxypyrene-7,8-oxide + H2O [EC 1.14.-.-].
Reaction R09175: 1-Hydroxypyrene-7,8-oxide <=> 1,8-Dihydroxypyrene. Non-enzymatic.
Reaction R09176: 1,8-Dihydroxypyrene <=> Pyrene-1,8-dione. Non-enzymatic.
1-Hydroxypyrene => 1-Methoxypyrene. Reaction R09177: 1-Hydroxypyrene + S-Adenosyl-L-methionine <=> 1-Methoxypyrene + S-Adenosyl-L-homocysteine [EC 2.1.1.-].
1-Methoxypyrene => 1-Methoxypyrene-6,7-oxide. Reaction R09178: 1-Methoxypyrene + Oxygen <=> 1-Methoxypyrene-6,7-oxide + H2O [EC 1.14.-.-].
Reaction R09179: 1-Methoxypyrene-6,7-oxide <=> 1-Hydroxy-6-methoxypyrene. Non-enzymatic.
1-Hydroxy-6-methoxypyrene => 1,6-Dimethoxypyrene. Reaction R09180: 1-Hydroxy-6-methoxypyrene + CH3-R <=> 1,6-Dimethoxypyrene + R [EC 2.1.1.-].
Reaction R09181: 1-Hydroxypyrene <=> 1-Pyrenylsulfate [EC 2.8.2.-].
Benzo[a]pyrene => Benzo[a]pyrene-cis-4,5-dihydrodiol. Reaction R09204: Benzo[a]pyrene + Oxygen + NADH + H+ <=> Benzo[a]pyrene-cis-4,5-dihydrodiol + NAD+ [EC 1.14.12.-].
Reaction R09205: Benzo[a]pyrene-cis-4,5-dihydrodiol <=> 4,5-Dihydroxybenzo[a]pyrene [EC 1.3.-.-].
4,5-Dihydroxybenzo[a]pyrene => 4,5-Chrysenedicarboxylate. Reaction R09206: 4,5-Dihydroxybenzo[a]pyrene + Oxygen <=> 4,5-Chrysenedicarboxylate [EC 1.13.11.-].
4,5-Chrysenedicarboxylate => 4-Chrysenecarboxylate. Reaction R09207: 4,5-Chrysenedicarboxylate <=> 4-Chrysenecarboxylate + CO2 [EC 4.1.1.-].
4,5-Chrysenedicarboxylate => 5-Chrysenecarboxylate. Reaction R09208: 4,5-Chrysenedicarboxylate <=> 5-Chrysenecarboxylate + CO2 [EC 4.1.1.-].
Benzo[a]pyrene => Benzo[a]pyrene-cis-11,12-dihydrodiol. Reaction R09209: Benzo[a]pyrene + NADH + H+ + Oxygen <=> Benzo[a]pyrene-cis-11,12-dihydrodiol + NAD+ [EC 1.14.12.-].
Reaction R09216: Benzo[a]pyrene-cis-11,12-dihydrodiol <=> 11,12-Dihydroxybenzo[a]pyrene [EC 1.3.-.-].
Benzo[a]pyrene => Benzo[a]pyrene-11,12-epoxide. Reaction R09210: Benzo[a]pyrene + Oxygen <=> Benzo[a]pyrene-11,12-epoxide [EC 1.14.-.-].
Benzo[a]pyrene-11,12-epoxide => Benzo[a]pyrene-trans-11,12-dihydrodiol. Reaction R09211: Benzo[a]pyrene-11,12-epoxide + H2O <=> Benzo[a]pyrene-trans-11,12-dihydrodiol [EC 3.3.2.-].
Reaction R09212: Benzo[a]pyrene-trans-11,12-dihydrodiol <=> 11,12-Dihydroxybenzo[a]pyrene [EC 1.3.-.-].
Poly(ethylene terephthalate) => 4-(2-Hydroxyethoxycarbonyl)benzoate. Reaction R11540: Poly(ethylene terephthalate)(n) + H2O <=> Poly(ethylene terephthalate)(n-1) + 4-(2-Hydroxyethoxycarbonyl)benzoate [EC 3.1.1.101]. Catalysed by poly(ethylene terephthalate) hydrolase (K21104).
4-(2-Hydroxyethoxycarbonyl)benzoate => Terephthalate. Reaction R11541: 4-(2-Hydroxyethoxycarbonyl)benzoate + H2O <=> Terephthalate + Ethylene glycol [EC 3.1.1.102]. Catalysed by mono(ethylene terephthalate) hydrolase (K21105).

This pathway is Polycyclic aromatic hydrocarbon degradation.
KEGG reference pathway map00624
Class: Metabolism > Xenobiotics biodegradation and metabolism

[Modules]
Terephthalate degradation, terephthalate => 3,4-dihydroxybenzoate (M00624)
Phthalate degradation, phthalate => protocatechuate (M00623)
Phthalate degradation, phthalate => protocatechuate (M00636)

[Related pathways]
Benzoate degradation (map00362)
Naphthalene degradation (map00626)

[Cross-references]
UMBBD: flu ant pha pyr bap pth

[References]
Wattiau P et al. Fluorene degradation by Sphingomonas sp. LB126 proceeds through protocatechuic acid: a genetic analysis. Res Microbiol 152:861-72 (2001) doi:10.1016/S0923-2508(01)01269-4
Story SP et al. Degradation of aromatic hydrocarbons by Sphingomonas paucimobilis strain EPA505. Arch Environ Contam Toxicol 47:168-76 (2004) doi:10.1007/s00244-004-3069-2
Habe H et al. Characterization of the upper pathway genes for fluorene metabolism in Terrabacter sp. strain DBF63. J Bacteriol 186:5938-44 (2004) doi:10.1128/JB.186.17.5938-5944.2004
Nojiri H et al. Bacterial degradation of aromatic compounds via angular dioxygenation. J Gen Appl Microbiol 47:279-305 (2001) doi:10.2323/jgam.47.279
Pagnout C et al. Isolation and characterization of a gene cluster involved in PAH degradation in Mycobacterium sp. strain SNP11: expression in Mycobacterium smegmatis mc(2)155. Res Microbiol 158:175-86 (2007) doi:10.1016/j.resmic.2006.11.002
Dean-Ross D et al. Metabolism of anthracene by a Rhodococcus species. FEMS Microbiol Lett 204:205-11 (2001) doi:10.1111/j.1574-6968.2001.tb10886.x
Moody JD et al. Degradation of phenanthrene and anthracene by cell suspensions of Mycobacterium sp. strain PYR-1. Appl Environ Microbiol 67:1476-83 (2001) doi:10.1128/AEM.67.4.1476-1483.2001
van Herwijnen R et al. Degradation of anthracene by Mycobacterium sp. strain LB501T proceeds via a novel pathway, through o-phthalic acid. Appl Environ Microbiol 69:186-90 (2003) doi:10.1128/AEM.69.1.186-190.2003
Haritash AK and Kaushik CP. Biodegradation aspects of polycyclic aromatic hydrocarbons (PAHs): a review. J Hazard Mater 169:1-15 (2009) doi:10.1016/j.jhazmat.2009.03.137
Liang Y et al. Study of biochemical pathways and enzymes involved in pyrene degradation by Mycobacterium sp. strain KMS. Appl Environ Microbiol 72:7821-8 (2006) doi:10.1128/AEM.01274-06
da Silva M et al. Metabolism of aromatic hydrocarbons by the filamentous fungus Cyclothyrium sp. Chemosphere 57:943-52 (2004) doi:10.1016/j.chemosphere.2004.07.051
Kim SJ et al. Complete and integrated pyrene degradation pathway in Mycobacterium vanbaalenii PYR-1 based on systems biology. J Bacteriol 189:464-72 (2007) doi:10.1128/JB.01310-06
Wunder T et al. 1-Methoxypyrene and 1,6-dimethoxypyrene: two novel metabolites in fungal metabolism of polycyclic aromatic hydrocarbons. Arch Microbiol 167:310-6 (1997) PMID:9094229
Schneider J et al. Degradation of pyrene, benz[a]anthracene, and benzo[a]pyrene by Mycobacterium sp. strain RJGII-135, isolated from a former coal gasification site. Appl Environ Microbiol 62:13-9 (1996) PMID:8572690
Moody JD et al. Degradation of benzo[a]pyrene by Mycobacterium vanbaalenii PYR-1. Appl Environ Microbiol 70:340-5 (2004) doi:10.1128/AEM.70.1.340-345.2004
Eaton RW. Plasmid-encoded phthalate catabolic pathway in Arthrobacter keyseri 12B. J Bacteriol 183:3689-703 (2001) doi:10.1128/JB.183.12.3689-3703.2001
Yoshida S et al. A bacterium that degrades and assimilates poly(ethylene terephthalate). Science 351:1196-9 (2016) doi:10.1126/science.aad6359
PubMed ids linked to this entry: 11282593, 11371533, 11682202, 11766961, 12483604, 12513994, 14711661, 15317800, 15386141, 15488584, 17041157, 17085566, 17258432, 19442441, 26965627, 8572690, 9094229
